2-bromopalmitate
Mus musculus, Comparative Toxicogenomics Database, MeSH C022776

Interactions in context:
- 2-bromopalmitate results in increased activity of [RXRA protein binds to PPARD protein] (PMID 15997096)
